Pathway figure: Domains and functions of MCPyV T antigens
Paper: Epidemiology, biology and therapy of Merkel cell carcinoma: conclusions from the EU project IMMOMEC. Jürgen C. Becker, et al. Cancer Immunol Immunother. 2018 Mar;67(3):341-351. PMC6015651, F1
Candidate Homo sapiens genes, from OCR of the figure and alias matching: MAX, MYCL, MYC, EIF4E, RFC1, TLR9

Caption: Domains and functions of MCPyV T antigens. a sT can (i) preserve 4E-BP1 hyperphosphorylation resulting in dysregulated cap-dependent translation [], (ii) through inhibition of SCF Fbx7 ubiquitin ligase stabilize their cellular targets and MCPyV LT [], (iii) interact with NEMO thereby inhibiting NF-κB-mediated transcription [–], (iv) lead to a motile and migratory phenotype by promoting microtubule destabilization [], (v) elevate aerobic glycolysis by regulating MCT-1 levels [] and (vi) inactivate p53 pathway through recruitment of MAX and MYCL and binding to P400 complex resulting in increased expression of the p53 inhibitor MDM2. b In tumor cells, the C-terminal domains of LT containing several crucial elements required for viral replication are consistently truncated by tumor-associated mutations. The truncated LT can (i) mediate cell proliferation by binding RB1 [], (ii) lead to gene expression alterations most of which require an intact RB binding site [], (iii) disrupt lysosomal clustering by binding hVam6p and translocating it into the nucleus [] and (iv) interact with Brd4 to RFC to the viral replication sites facilitating replication []. The latter two functions seem to be relevant for the normal life cycle of the virus. 4E-BP1 = eukaryotic translation initiation factor 4E-binding protein 1; SCF = the Skp1-Cul1-F-box protein; FBx7 = F-box protein 7; NEMO = NF-κB essential modulator; MCT-1 = monocarboxylat-Transporter 1; hVamp6 = human VAM-encoded protein; 6Brd4 = bromodomain protein 4; RFC = recruit replication factor C
